Organism: Verminephrobacter eiseniae EF01-2
Source: RegPrecise 3
Regulator type: RNA regulatory element
Size: 1 genes in 1 operons
Method: comparative genomics reconstruction; positions are relative to the first gene's start codon

Regulated operons:
- thiC. Element: GGCCGCTGCTCCGGG... at -224 (score 54.3). Genes: thiC (Veis_1523): Thiamin biosynthesis protein ThiC.

Regulon: TPP regulon
Biological process: Thiamine biosynthesis
Effector: Thiamine pyrophosphate
Regulator family: RF00059
Regulog: TPP - Comamonadaceae
